COX7A2: innate immunity interactions
Curated in InnateDB. Organism: Homo sapiens.

CREB1 interacts with COX7A2 (physical association; COX7A2 dna). chromatin immunoprecipitation array, lymphocyte, chronic myeloid leukemia cell line, PMID 18160048
LYL1 interacts with COX7A2 (physical association; COX7A2 dna). chromatin immunoprecipitation array, lymphocyte, chronic myeloid leukemia cell line, PMID 18160048